phaseollidin hydratase
EC 4.2.1.97
Class: Lyases > Carbon-oxygen lyases > Hydro-lyases
Systematic name: phaseollidin-hydrate hydro-lyase (phaseollidin-forming)
Also called: phaseollidin-hydrate hydro-lyase

Reaction:
* phaseollidin hydrate = phaseollidin + H2O

Reactions in KEGG:
* Phaseollidin hydrate <=> Phaseollidin + H2O (R04728)

Substrates:
* phaseollidin hydrate

Products:
* phaseollidin; H2O

Comment:
* The enzyme from Fusarium solani, which is distinct from kievitone hydratase (EC 4.2.1.95), hydrates the methylbutenyl side-chain of the isoflavonoid phytoalexin, phaseollidin.

History:
* EC 4.2.1.97 created 1999

References:
* Turbek CS et al. An extracellular enzyme from Fusarium solani f. sp. phaseoli which catalyses hydration of the isoflavonoid phytoalexin, phaseollidin. FEMS Microbiol Lett 73:187-90 (1992) PMID:1521768
